Relations of Homo sapiens PKNOX2 in Comparative Toxicogenomics Database, through Pathway Commons
Pathway Commons computed the links between genes from records about chemicals. Many just mean that two genes share a chemical or a treatment in the cited papers.

PKNOX2 has its expression controlled by NOG [PMID 27188386].
PKNOX2 has its state changed by ABCC1 [PMID 12018890, 23052202, 26598702]; AQP9 [PMID 15336539, 16968895, 19100828, 23563754, 25953102, 26598702]; CSF3 [PMID 22940758, 26598702]; SLC2A1 [PMID 17064664, 26598702].
PKNOX2 is affected by 2,2',5,5'-tetrachlorobiphenyl [PMID 36804509]; 2,3,7,8-tetrachlorodibenzodioxine [PMID 30096437, 33387578]; 4,4'-sulfonyldiphenol [PMID 31601247]; Aflatoxin B2 alpha [PMID 30157460]; Arsenic [PMID 25304211]; Arsenic Trioxide [PMID 26598702]; CGP 52608 [PMID 28238834]; Delta(9)-tetrahydrocannabinol [PMID 29691375]; N(alpha)-methyl-L-tryptophan [PMID 31054353]; Resveratrol [PMID 23557933]; aflatoxin B1 [PMID 30157460]; benzo[a]pyrene [PMID 27901495, 30157460]; benzo[e]pyrene [PMID 30157460]; bisphenol A [PMID 31601247]; calcitriol [PMID 21592394]; dorsomorphin [PMID 27188386]; doxorubicin [PMID 29803840]; entinostat [PMID 27188386]; fulvestrant [PMID 31601247]; mercury dibromide [PMID 26272509, 27188386]; methapyrilene [PMID 30157460]; methylmercury chloride [PMID 28001369]; nickel atom [PMID 25583101]; p-chloromercuribenzoic acid [PMID 26272509, 27188386]; panobinostat [PMID 26272509, 27188386].
PKNOX2 is affected by paracetamol [PMID 26690555, 33387578]; silicon dioxide [PMID 23806026]; testosterone [PMID 21592394]; valproic acid [PMID 23179753, 25979313, 27188386, 28001369].
PKNOX2 is in a complex with RORA.